# ATP:5-fluorouridine-diphosphate phosphotransferase
KEGG reaction R11894

[Equation]
ATP + 5-Fluorouridine diphosphate <=> ADP + 5-Fluorouridine triphosphate

[Compounds]
  ATP (C00002, C10H16N5O13P3)
  ADP (C00008, C10H15N5O10P2)
  5-Fluorouridine diphosphate (C21748, C9H13FN2O12P2)
  5-Fluorouridine triphosphate (C21749, C9H14FN2O15P3)

[Substrate-product pairs]
  ATP / ADP (RC00002)
  5-Fluorouridine diphosphate / 5-Fluorouridine triphosphate (RC00002)

[Pathways]
  Drug metabolism - other enzymes (map00983)

[Enzymes]
  nucleoside-diphosphate kinase (EC 2.7.4.6)

[Orthologs]
  nucleoside-diphosphate kinase (ndk, NME, K00940): human NME6, NME7, NME1, NME2, NME3, NME4, NME1-NME2, NME5; budding yeast YNK1; Arabidopsis NDPK1, NDPK3, AT4G23900, NDPK2; E. coli ndk
